Endocrine Fibroblast Growth Factors in Relation to Stress Signaling
Endocrine Fibroblast Growth Factors in Relation to Stress Signaling. Makoto Shimizu, et al. Cells. 2022 Feb;11(3):505. PMC8834311, F4

Mitochondrial stress and endocrine FGFs. Mitochondrial stress is triggered by mitochondrial dysfunctions or by deficiency of mitochondrial dynamics-related gene OPA1 or autophagy-related gene ATG7. In skeletal muscle, mitochondrial stress induces FGF21 through eIF2α–ATF4 pathway.

Candidate Homo sapiens genes, from OCR of the figure and alias matching: EIF2A, ATF4, FGF21, FGF23
Candidate Mus musculus genes, from OCR of the figure and alias matching: Eif2a, Atf4, Fgf15, Fgf21, Fgf23
